Organism: Homo sapiens
Category: Metabolic

Compounds and other labels in the diagram
Amino acids; Protein

Pathway: Human interferon beta Drug Metabolism (SMP0129648)